Glycerol (cpd00100) in ModelSEED biochemistry

formula C3H8O3, charge 0, mass 92.0; SMILES OCC(O)CO; InChIKey PEDCQBHIVMGVHV-UHFFFAOYSA-N

Synonyms: 1,2,3-Propanetriol; 1,2,3-Trihydroxypropane; 1,2,3-trihydroxypropane; 1,2,3-trihydroxypropanol; GLYC; Glycerin; Glyceritol; Glyzerin

KEGG C00116; MetaCyc GLYCEROL; ChEBI 17754; BiGG glyc

Formed in:
- H2O + Glycerol-3-phosphate => Phosphate + Glycerol (rxn00610, EC 3.1.3.21)
- D-Glucose + Glycerol-3-phosphate <=> D-glucose-6-phosphate + Glycerol (rxn00617, EC 2.7.1.142)
- NADH + H+ + D-Glyceraldehyde => NAD + Glycerol (rxn00763, EC 1.1.1.-, 1.1.1.1)
- NADPH + H+ + D-Glyceraldehyde => NADP + Glycerol (rxn00765, EC 1.1.1.2, 1.1.1.21)
- H2O + Glycerol 2-phosphate => Phosphate + Glycerol (rxn00766, EC 3.1.3.19)
- H2O + Galactosylglycerol <=> Glycerol + Galactose (rxn00819, EC 3.2.1.22)
- H2O + Glyceride <=> Carboxylic acid + Glycerol (rxn00983, EC 3.1.1.23, 3.1.1.79)
- H2O + 2-Glyceride <=> Carboxylic acid + Glycerol (rxn00984, EC 3.1.1.23)
- H2O + Glycerophosphocholine => H+ + Glycerol + Phosphocholine (rxn01886, EC 3.1.4.38)
- H2O + sn-glycero-3-Phospho-1-inositol => H+ + Glycerol + Inositol 1-phosphate (rxn02389, EC 3.1.4.43)
- H2O + Galactosylglycerol <=> Glycerol + Galactose (rxn02581, EC 3.2.1.-)
- 0.02 pgly_BS <=> Glycerol + 0.01 cdlp_BS (rxn05286)
- Glycerol [inside] <=> Glycerol [outside] (rxn05581)
- 2 Phosphatidylglycerol <=> Glycerol + Cardiolipin (rxn07267, EC 2.7.8.-)
- 2 Phosphatidylglycerol didodecanoyl <=> Glycerol + cardiolipin tetradodecanoyl (rxn08226)
- 2 Phosphatidylglycerol ditetradecanoyl <=> Glycerol + cardiolipin tetratetradecanoyl (rxn08227)
- 2 Phosphatidylglycerol ditetradec-7-enoyl <=> Glycerol + cardiolipin tetratetradec-7-enoyl (rxn08228)
- 2 Phosphatidylglycerol dihexadecanoyl <=> Glycerol + cardiolipin tetrahexadecanoyl (rxn08229)
- 2 Phosphatidylglycerol dihexadec-9-enoyl <=> Glycerol + cardiolipin tetrahexadec-9-enoyl (rxn08230)
- 2 Phosphatidylglycerol dioctadecanoyl <=> Glycerol + cardiolipin tetraoctadecanoyl (rxn08231)
- 2 Phosphatidylglycerol dioctadec-11-enoyl <=> Glycerol + cardiolipin tetraoctadec-11-enoyl (rxn08232)
- H2O + Glycerophosphoglycerol => H+ + Glycerol-3-phosphate + Glycerol (rxn08669, EC 3.1.4.46)
- NADPH + H+ + L-Glycerose <=> NADP + Glycerol (rxn09954)
- 2 Phospatidylglycerol (Ecoli) <=> Glycerol + Cardiolipin (Ecoli) (rxn10096)
- 2 Phosphatidylglycerol dihexadecanoyl <=> Glycerol + Palmitoylcardiolipin (B. subtilis) (rxn10334)
- 2 Phosphatidylglycerol ditetradecanoyl <=> Glycerol + Myristoylcardiolipin (B. subtilis) (rxn10335)
- 2 Phosphatidylglycerol dioctadecanoyl <=> Glycerol + Stearoylcardiolipin (B. subtilis) (rxn10336)
- 2 Diisoheptadecanoylphosphatidylglycerol <=> Glycerol + Isoheptadecanoylcardiolipin (B. subtilis) (rxn10337)
- 2 Dianteisoheptadecanoylphosphatidylglycerol <=> Glycerol + Anteisoheptadecanoylcardiolipin (B. subtilis) (rxn10338)
- 2 Diisotetradecanoylphosphatidylglycerol <=> Glycerol + Isotetradecanoylcardiolipin (B. subtilis) (rxn10339)
- 2 Diisopentadecanoylphosphatidylglycerol <=> Glycerol + Isopentadecanoylcardiolipin (B. subtilis) (rxn10340)
- 2 Dianteisopentadecanoylphosphatidylglycerol <=> Glycerol + Anteisopentadecanoylcardiolipin (B. subtilis) (rxn10341)
- 2 Diisohexadecanoylphosphatidylglycerol <=> Glycerol + Isohexadecanoylcardiolipin (B. subtilis) (rxn10342)
- 2 Phosphatidylglycerol (hexadecanoyl, methylstearoyl) <=> Glycerol + cardiolipin (dihexadecanoyl, dimethylstearoyl) (rxn10678)
- 0.04 Phosphatidylglycerol (Saureus) <=> Glycerol + 0.02 Cardiolipin (Saureus) (rxn10856)
- 2 PhosphatidylglycerolHpspecific <=> Glycerol + Cardiolipin-Hpylori (rxn11015)
- 1-Hydroxyalkyl-sn-glycerol <=> Glycerol + RCHO (rxn11883)
- H+ [outside] + Glycerol [outside] <=> H+ [inside] + Glycerol [inside] (rxn12529)
- 0.04 Phosphatidylglycerol <=> Glycerol + 0.02 Cardiolipin (rxn13818)
- 0.04 Phospatidylglycerol (Ecoli) <=> Glycerol + 0.02 Cardiolipin (Ecoli) (rxn13929)
- H2O + DL-Glyceryl 1-phosphate => Phosphate + Glycerol (rxn14260, EC 3.1.3.21)
- Glycerol-3-phosphate + alpha-D-Glucose <=> Glycerol + alpha-D-Glucose 6-phosphate (rxn15079, EC 2.7.1.142)
- Glycerol-3-phosphate + beta-D-Glucose <=> Glycerol + beta-D-Glucose 6-phosphate (rxn15080, EC 2.7.1.142)
- H2O + Galactosylglycerol <=> Glycerol + beta D-Galactose (rxn15142, EC 3.2.1.22)
- H2O + Galactosylglycerol <=> Glycerol + alpha-D-Galactose (rxn15143, EC 3.2.1.22)
- H2O + CPD-504 <=> Glycerol + Fatty-Acids (rxn17774, EC 3.1.1.23)
- 2 L-1-PHOSPHATIDYL-GLYCEROL <=> Glycerol + CARDIOLIPIN (rxn19256, EC 2.7.8.-)
- H2O + Glycerol-1-phosphate => Phosphate + Glycerol (rxn19850, EC 3.1.3.21)
- H+ + Glycerone + NADH-P-OR-NOP <=> Glycerol + NAD-P-OR-NOP (rxn22066, EC 1.1.1.-)
- H+ + CPD0-1551 + NADH-P-OR-NOP <=> Glycerol + NAD-P-OR-NOP (rxn22067, EC 1.1.1.-)
- H2O + CPD-409 <=> Glycerol + Fatty-Acids (rxn22905, EC 3.1.1.-)
- H2O + Monoacylglycerols <=> Glycerol + Carboxylates (rxn24527, EC 3.1.1.79)
- H2O [inside] + ATP [inside] + Glycerol [outside] => ADP [inside] + Phosphate [inside] + H+ [inside] + Glycerol [inside] (rxn29769)
- 0.04 Phosphatidylglycerol (S. typhimurium) <=> Glycerol + 0.02 Cardiolipin (S. typhimurium) (rxn30468)
- Glycerol-3-phosphate + alpha-D-Glucose <=> D-glucose-6-phosphate + Glycerol (rxn31407)
- 3 H2O + Glycerol trioleate => Glycerol + Oleate (rxn31590)
- 3 H2O + glycerol tripalmitate => Glycerol + Palmitate (rxn31591)
- H2O + 1-monoacylglycerol (16:0) <=> H+ + Glycerol + Palmitate (rxn34964)
- H2O + 1-monoacylglycerol (18:0) <=> H+ + Glycerol + ocdca (rxn34965)
- H2O + 1-monoacylglycerol (18:1(11Z)) <=> H+ + Glycerol + octadecenoate (rxn34966)
- H2O + 1-monoacylglycerol (18:1(9Z)) <=> H+ + Glycerol + octadecenoate (18:1(9Z)) (rxn34967)
- NADH + H+ + L-Glycerose <=> NAD + Glycerol (rxn37092, EC 1.1.1.-)
- H2O + Glyceride <=> Glycerol + Fatty acid (rxn39293)
- H2O + 2-Glyceride <=> Glycerol + Fatty acid (rxn39294)
- Phosphate + 2-(alpha-D-glucopyranosyl)glycerol <=> Glycerol + beta-D-Glucose 1-phosphate (rxn41375, EC 2.4.1.332)
- H2O + 2-mono-C18:1 => H+ + Glycerol + Oleate (rxn41822, EC 3.1.1.23)
- H2O + 2-(alpha-D-glucopyranosyl)glycerol => D-Glucose + Glycerol (rxn42503, EC 3.2.1.M9)
- Phosphate + 2-(alpha-D-glucopyranosyl)glycerol <=> Glucose-1-phosphate + Glycerol (rxn42666, EC 2.4.1.dr)
- H+ + 2-mononitroglycerol + NADH-P-OR-NOP <=> Nitrite + Glycerol + NAD-P-OR-NOP (rxn43111)
- H2O + 2-Arachidonoylglycerol => H+ + Glycerol + Arachidonate (rxn44847)
- H+ + 1-mononitroglycerin + NADH-P-OR-NOP <=> Nitrite + Glycerol + NAD-P-OR-NOP (rxn45452)
- H2O + Monoacylglycerols <=> H+ + Glycerol + Fatty-Acids (rxn47578)
- H2O + 1-Oleylglycerol => H+ + Glycerol + Oleate (rxn47627)
- H2O + 1-(6-sulfo-alpha-D-quinovosyl)glycerol <=> Glycerol + sulfoquinovose (rxn47991)
- H2O + Diacylglycerides <=> Carboxylic acid + H+ + Glycerol (rxn48971)
- H2O + sn-glycero-3-phospho-(1'-rac-glycerol) => H+ + Glycerol-3-phosphate + Glycerol (rxn49914)
- 2 Phosphatidylglycerol <=> Glycerol + a cardiolipin (rxn50005)
- H2O + a 2-acylglycerol <=> Glycerol + a carboxylate (rxn50107)
- H2O + 1-Acyl-sn-glycerols <=> Carboxylic acid + Glycerol (rxn50108)
- H2O + sn-glycero-3-phospho-(1'-sn-glycerol) => H+ + Glycerol-3-phosphate + Glycerol (rxn50113)
- 1-Hydroxyalkyl-sn-glycerol <=> Glycerol + an_aldehyde (rxn50491)
- 2 1-(9Z-octadecenoyl)-glycerol <=> Glycerol + 1,2-di-(9Z-octadecenoyl)-glycerol (rxn50792)
- 1,2-di-(9Z-octadecenoyl)-glycerol + 1-(9Z-octadecenoyl)-glycerol <=> Glycerol + Glycerol trioleate (rxn50793)
- 1-(9Z-octadecenoyl)-glycerol + 1,3-di-(9Z-octadecenoyl)-glycerol <=> Glycerol + Glycerol trioleate (rxn50794)
- H2O + 1-glyceryl stearate => H+ + Glycerol + ocdca (rxn50796)
- H2O + 1-(9Z-octadecenoyl)-glycerol => H+ + Glycerol + Oleate (rxn50819)
- 2 1-Acyl-sn-glycerols <=> Glycerol + a 1,2-diacyl-sn-glycerol (rxn51076)
- 1-Acyl-sn-glycerols + a 1,2-diacyl-sn-glycerol <=> Glycerol + a triacyl-sn-glycerol (rxn51077)
- 1-Acyl-sn-glycerols + 1,3-diacyl-sn-glycerol <=> Glycerol + a triacyl-sn-glycerol (rxn51078)
- H2O + (9Z-octadecenoyl)-glycerol <=> H+ + Glycerol + Oleate (rxn51096)
- H2O + 1-hexadecanoylglycerol => H+ + Glycerol + Palmitate (rxn51097)
- H2O + 2-palmitoylglycerol => H+ + Glycerol + Palmitate (rxn51098)
- H2O + 1-(9Z,12Z-octadecadienoyl)-sn-glycerol => H+ + Glycerol + Linoleate (rxn51210)
- H2O + 1-monomyristin => H+ + Glycerol + Myristic acid (rxn51211)
- H2O + 1-tetradecanoylglycerol => H+ + Glycerol + Myristic acid (rxn51896)
- H2O + 1-dodecanoylglycerol => H+ + Glycerol + ddca (rxn51897)
- H2O + 1-decanoylglycerol => H+ + Glycerol + Decanoate (rxn51898)
- H2O + 1-butyrylglycerol => H+ + Glycerol + Butyrate (rxn51899)
- H2O + 1-octanoylglycerol => H+ + Glycerol + octanoate (rxn51900)
- 2 Glyceride <=> Glycerol + a 1,2-diacylglycerol (rxn51915)
- Glyceride + a 1,2-diacylglycerol <=> Glycerol + a triacylglycerol (rxn51916)
- Glyceride + a 1,3-diacylglycerol <=> Glycerol + a triacylglycerol (rxn51917)
- H2O + a 2-acylglycerol <=> Carboxylic acid + Glycerol (rxn51962)
- H2O + 1-Arachidonoylglycerol => H+ + Glycerol + Arachidonate (rxn51972)
- H2O + 2-(9Z,12Z-octadecadienoyl)-glycerol => H+ + Glycerol + Linoleate (rxn51973)
- H2O + prostaglandin D2-1-glycerol ester => H+ + Glycerol + Prostaglandin D2 (rxn52078)
- H2O + 11-oxo-5Z,9,12E,14E-prostatetraenoate => H+ + Glycerol + 15-Deoxy-PGJ2 (rxn52079)
- H2O + 1-eicosanoylglycerol => H+ + Glycerol + Arachidic acid (rxn52399)
- H2O + prostaglandin E2 1-glyceryl ester => H+ + Glycerol + Dinoprostone (rxn52593)
- H2O + prostaglandin F2alpha 1-glyceryl ester => H+ + Glycerol + PGF2a (rxn52594)
- H2O + 1-(9Z,12Z-octadecadienoyl)-glycerol => H+ + Glycerol + Linoleate (rxn52620)
- H2O + octanoylglycerol <=> H+ + Glycerol + octanoate (rxn52636)
- H2O + 1-(9Z,12Z,15Z-octadecatrienoyl)-glycerol => H+ + Glycerol + Linolenate (rxn54397)
- H2O + 1-(11Z-eicosenoyl)-glycerol => H+ + Glycerol + Icosenoic acid (rxn54402)
- H2O + 1-docosanoylglycerol => H+ + Glycerol + Docosanoate (rxn54403)
- H2O + 1-(13Z-docosenoyl)-glycerol => H+ + Glycerol + Erucic acid (rxn54404)
- H2O + 1-(7Z,10Z,13Z,16Z-docosatetraenoyl)-glycerol => H+ + Glycerol + Adrenic acid (rxn54405)
- H2O + 1-(4Z,7Z,10Z,13Z,16Z,19Z-docosahexaenoyl)-glycerol => H+ + Glycerol + Docosahexaenoic acid (rxn54406)
- H2O + 1-tetracosanoylglycerol => H+ + Glycerol + tetracosanoate (rxn54407)
- H2O + 1-(15Z-tetracosenoyl)-glycerol => H+ + Glycerol + Nervonic acid (rxn54408)
- H2O + glycero-2-phosphocholine => H+ + Glycerol + Phosphocholine (rxn55105)
- 2 2,3-di-O-phytanyl-sn-glycerol-1-phospho-3'-sn-glycerol <=> Glycerol + glycerol-di-archaetidyl-cardiolipin (rxn58882)
- H2O + 1-(6-sulfo-alpha-D-quinovosyl)glycerol <=> Glycerol + 6-sulfo-alpha-D-quinovose (rxn59470)
- H2O + 1-Acyl-sn-glycerols <=> Glycerol + Fatty-Acids (rxn60612)
Consumed in:
- ATP + Glycerol <=> ADP + H+ + Glycerol-3-phosphate (rxn00615, EC 2.7.1.30)
- NAD + Glycerol <=> NADH + H+ + Glycerone (rxn00762, EC 1.1.1.6)
- NADP + Glycerol <=> NADPH + H+ + Glycerone (rxn00764, EC 1.1.1.156)
- PPi + Glycerol <=> Phosphate + H+ + Glycerol-3-phosphate (rxn00767, EC 2.7.1.79)
- Glycerol => H2O + 3-Hydroxypropanal (rxn00768, EC 4.2.1.30)
- Glycerol => H2O + Lactaldehyde (rxn00769, EC 4.2.1.30)
- Glycerol + A <=> Glycerone + AH2 (rxn05925, EC 1.1.99.22)
- Glycerol + 3 Acyl-CoA <=> 3 CoA + Triglyceride (rxn05926, EC 2.3.1.21)
- Carboxylic acid + Glycerol <=> Triglyceride (rxn05987, EC 3.1.1.34)
- Glycerol => H2O + L-Lactaldehyde (rxn15106, EC 4.2.1.30)
- Glycerol => H2O + D-Lactaldehyde (rxn15107, EC 4.2.1.30)
- Glycerol + Acceptor <=> Glycerone + Donor-H2 (rxn19851, EC 1.1.99.22)
- ATP + Glycerol <=> ADP + H+ + Glycerol 2-phosphate (rxn22068, EC 2.7.1.-)
- Glycerol + PD03576 <=> CPLX0-8057 (rxn28752)
- ATP + Glycerol <=> ADP + H+ + DL-Glyceryl 1-phosphate (rxn30683)
- 16 Glycerol + 33 Fatty acid <=> 33 H+ + 19 Triglyceride (rxn31418)
- Glycerol + Linoleate <=> 3 H2O + Glyceroltrilinolate (rxn31588)
- Glycerol + Linolenate <=> 3 H2O + Glyceroltrilinoleate (rxn31589)
- Glycerol + Palmitoleic acid <=> 3 H2O + Glyceroltripalmitoleate (rxn31592)
- Glycerol + ocdca <=> 3 H2O + Glyceroltristearate (rxn31593)
- PPi + Glycerol <=> Phosphate + H+ + DL-Glyceryl 1-phosphate (rxn39280)
- Glycerol + Fatty acid <=> Triglyceride (rxn39292)
- Glycerol + L-1-PHOSPHATIDYL-ETHANOLAMINE <=> Aminoethanol (rxn41549)
- PPi + Glycerol <=> Phosphate + H+ + Glycerol-1-phosphate (rxn48853)
- Glycerol + Sulfur-Acceptors <=> 2 H+ + Glycerone + Donor-H2 (rxn49144)
- Glycerol + 1-18:0-2-18:3-phosphatidylcholine <=> 1-18:0-lysoPC + 1-(9Z,12Z,15Z-octadecatrienoyl)-glycerol (rxn51314)
- Glycerol + 1-octadecanoyl-2-(5Z,8Z,11Z,14Z-eicosatetraenoyl)-sn-glycero-3-phosphocholine <=> 1-Arachidonoylglycerol + 1-18:0-lysoPC (rxn51317)
- Glycerol + a 1,2-diacyl-sn-glycero-3-phosphocholine <=> Glyceride + a 1-acyl-sn-glycero-3-phosphocholine (rxn51914)